2-hydroxyhexadecanoyl-CoA (cpd40381) in ModelSEED biochemistry

formula C37H62N7O18P3S, charge -4; SMILES CCCCCCCCCCCCCCC(O)C(=O)SCCNC(=O)CCNC(=O)[C@H](O)C(C)(C)COP(=O)([O-])OP(=O)([O-])OC[C@H]1O[C@@H](n2cnc3c(N)ncnc32)[C@H](O)[C@@H]1OP(=O)([O-])[O-]; InChIKey KCYAHSOGWAZYJF-QGGHQSAPSA-J

Synonyms: 2-OH-C16:0-CoA(4-); 2-OH-palmitoyl-CoA(4-); 2-hydroxy-C16:0-CoA(4-); 2-hydroxyhexadecanoyl-CoA(4-); 2-hydroxyhexadecanoyl-coenzyme A(4-); 2-hydroxypalmitoyl-coenzyme A(4-); 3'-phosphonatoadenosine 5'-{3-[(3R)-3-hydroxy-4-{[3-({2-[(2-hydroxyhexadecanoyl)sulfanyl]ethyl}amino)-3-oxopropyl]amino}-2,2-dimethyl-4-oxobutyl] diphosphate}

ChEBI 74115

Formed in:
- ATP + CoA + 2-hydroxyhexadecanoate <=> PPi + AMP + 2-hydroxyhexadecanoyl-CoA (rxn51870)
- O2 + 2-Oxoglutarate + Palmitoyl-CoA => CO2 + Succinate + 2-hydroxyhexadecanoyl-CoA (rxn53732)
Consumed in:
- Sphinganine + 2-hydroxyhexadecanoyl-CoA <=> CoA + H+ + N-(2-hydroxyhexadecanoyl)-sphinganine (rxn50531)